benzo(a)pyrene-7,8,9,10-tetrol
Homo sapiens, Comparative Toxicogenomics Database, MeSH C074998

Interactions in context:
- CYP1A1 protein results in increased chemical synthesis of benzo(a)pyrene-7,8,9,10-tetrol (PMID 19879933)
- [[CYP2S1 protein co-treated with cumene hydroperoxide] results in increased oxidation of benzo(a)pyrene 7,8-dihydrodiol] which results in increased abundance of benzo(a)pyrene-7,8,9,10-tetrol (PMID 19713358)
- [[CYP2S1 protein co-treated with Hydrogen Peroxide] results in increased oxidation of benzo(a)pyrene 7,8-dihydrodiol] which results in increased abundance of benzo(a)pyrene-7,8,9,10-tetrol (PMID 19713358)
